NCR1: innate immunity interactions
Curated in InnateDB. Organism: Homo sapiens.

Complex of 3 interactors (physical association). anti bait coimmunoprecipitation, natural killer cell, PMID 15778339
Complex of 3 interactors (physical association). anti bait coimmunoprecipitation, natural killer cell, PMID 15778339; affinity chromatography technology, PMID 9625766